Relations of Homo sapiens RNU1-2 in Comparative Toxicogenomics Database, through Pathway Commons

RNU1-2 is affected by birabresib [PMID 35486664]; doxorubicin [PMID 29803840]; leflunomide [PMID 28988120].